solute carrier family 30 (zinc transporter), member 3
KEGG ortholog K14690
Symbol: SLC30A3, ZNT3

Functional classification
  KEGG Orthology (KO) > Brite Hierarchies > Protein families: signaling and cellular processes > Transporters
  Transporters > Solute carrier family (SLC) > SLC30: Zinc efflux transporter

Genes in model organisms
  Homo sapiens (human): SLC30A3
  Mus musculus (house mouse): Slc30a3
  Rattus norvegicus (rat): Slc30a3

Cross-references
  GO: 0005385
  TC: 2.A.4.3.2

References
  Palmiter RD and Huang L. Efflux and compartmentalization of zinc by members of the SLC30 family of solute carriers. Pflugers Arch 447:744-51 (2004) doi:10.1007/s00424-003-1070-7
